Pathway figure: Glycolytic pathway and the role of HIF-1A in regulating glycolysis
Paper: Emerging Glycolysis Targeting and Drug Discovery from Chinese Medicine in Cancer Therapy. Zhiyu Wang, et al. Evid Based Complement Alternat Med. 2012;2012:873175. PMC3403522, F1
Text mining of the figure suggests these Homo sapiens genes: ATP8A2, WDTC1, HIF1A, GAPDH, GAPDHP44, SLC16A4, SLC16A3

Caption: Glycolytic pathway and the role of HIF-1α in regulating glycolysis. Glucose was uptaken by increased expression of GLUT in hypoxia cancer cells. Through a series of enzyme reaction, glucose was finally metabolized into lactate and ATP, NAD+ was also regenerated by LDH-A for maintaining continuous glycolysis. Lactate was exhausted out of cancer cells by MCT4 and then uptaken by oxygenated cancer cells through MCT1. In the presence of oxygen, lactate is oxidized into pyruvate by LDH-B and pyruvate enters the tricarboxylic acid (TCA) cycle to produce ATP. HIF-1α was the main regulator of some enzymes expression in the glycolytic pathway, including GLUT-1, hexokinase, phosphofructokinase, pyruvate kinase, pyruvate dehydrogenase, LDH-A, and MCT.
